Reaction: UDPglucuronate + Ethynyl estradiol <-> UDP + Ethinylestradiol 3-glucuronide (SABIO-RK)
MetaNetX Reaction: MNXR130861

Macaca mulatta: glucuronosyltransferase (EC 2.4.1.17), Q95KM4. Source: Isolation and characterization of a UDP-glucuronosyltransferase (UGT1A01) cloned from female rhesus monkey (PMID 12051676).
  UDPglucuronate + Ethynyl estradiol => UDP + Ethinylestradiol 3-glucuronide; tissue liver; rate law Michaelis-Menten; recombinant; pH 7.1, 37 °C; concentration(UDPglucuronate) 0.002 M, Vmax/Km(Ethynyl estradiol) 0.000122 l g^-1 s^-1, concentration(unknown compound) 0.025 to 0.25 mg/ml, Km(Ethynyl estradiol) 2.8e-05 ± 5e-06 M, Vmax 3.417e-09 ± 5.333e-10 mol s^-1 g^-1